Text mining of the figure suggests these Homo sapiens genes: EGFR, RHOA, PBK, TIMP3, MYC, VEGFA, RACK1, MTOR, PEG3

Caption: A detailed description of signalling pathway modulation is provided in the text.
Paper: Decorin is a pivotal effector in the extracellular matrix and tumour microenvironment. Wen Zhang, et al. Oncotarget. 2018 Jan 12;9(4):5480-5491. PMC5797066, F3
Pathway figure: Decorin and downstream signaling cascades in tumor cells
